MNXR190547: Acyl CoA dehydrogenase isobutyryl CoA

Reaction: 2 2-methylpropanoyl-CoA + O2 = 2 2-methylpropenoyl-CoA + 2 H2O
Mass and charge balanced.
Compounds:
- 2-methylpropanoyl-CoA (MNXM1104531; chebi:57338), C25H38N7O17P3S, charge -4, SMILES CC(C)C(=O)SCCNC(=O)CCNC(=O)[C@H](O)C(C)(C)COP(=O)([O-])OP(=O)([O-])OC[C@H]1O[C@@H](N2C=NC3=C2N=CN=C3N)[C@H](O)[C@@H]1OP(=O)([O-])[O-]
- O2 (MNXM735438; chebi:15379), O2, charge 0, SMILES O=O
- 2-methylpropenoyl-CoA (MNXM1104781; chebi:62500), C25H36N7O17P3S, charge -4, SMILES C=C(C)C(=O)SCCNC(=O)CCNC(=O)[C@H](O)C(C)(C)COP(=O)([O-])OP(=O)([O-])OC[C@H]1O[C@@H](N2C=NC3=C2N=CN=C3N)[C@H](O)[C@@H]1OP(=O)([O-])[O-]
- H2O (WATER; mnx:WATER), H2O, charge 0, SMILES [H]O[H]
EC numbers: 1.3.99.2 (Transferred entry: 1.3.8.1)

The same reaction in each source database:
- BiGG ACOADH2 (Acyl CoA dehydrogenase isobutyryl CoA): 2 H2O H2O + 2 2-Methylprop-2-enoyl-CoA = O2 O2 + 2 Isobutyryl-CoA
- ModelSEED rxn01923 (2-Methylpropanoyl-CoA:oxygen 2,3-oxidoreductase; ACOAD19; acyl-CoA dehydrogenase (Isobutiryl-CoA); acyl-CoA dehydrogenase (isobutyryl-CoA)): O2 + 2 Isobutyryl-CoA = 2 H2O + 2 Methacrylyl-CoA
- VMH ACOADH2: O2 + 2 isobutyryl-CoA(4-) => 2 Water + 2 2-Methylprop-2-enoyl-CoA
